A drug group

Class
Cardiovascular agent
DG01466  Adrenergic receptor antagonist
DG01464  beta-Adrenergic receptor antagonist (Beta blocker)

The drug group described above: Medroxalol
KEGG drug group DG01317

Members
D04888  Medroxalol (USAN/INN)
D04889  Medroxalol hydrochloride (USAN)
